Inhibition of proton channel activity of TMEM175 by LAMP1 and LAMP2 (Human)
GO-CAM causal activity model. Organism: Homo sapiens.

Activities:
1. ion channel inhibitor activity, enabled by LAMP1 [direct assay: PMID 37390818]
   input: TMEM175 [PMID 37390818]
   occurs in: lysosomal membrane [PMID 16176980]
   part of: lysosomal lumen acidification [PMID 37390818]
   directly negatively regulates (-) step 3 (TMEM175 proton channel activity) [direct assay: PMID 37390818]

2. ion channel inhibitor activity, enabled by LAMP2 [direct assay: PMID 37390818]
   input: TMEM175 [PMID 37390818]
   occurs in: lysosomal membrane [PMID 11082038]
   part of: lysosomal lumen acidification [PMID 37390818]
   directly negatively regulates (-) step 3 (TMEM175 proton channel activity) [direct assay: PMID 37390818]

3. proton channel activity, enabled by TMEM175 [direct assay: PMID 35750034]
   hydron (located in lysosome) => hydron (located in cytosol) [PMID 35750034]
   occurs in: lysosomal membrane [PMID 32228865]
   part of: proton transmembrane transport (part of lysosomal lumen pH elevation) [PMID 35750034]

Gene products: LAMP1, LAMP2, TMEM175